MNXR130460: glucuronosyltransferase

Reaction: UDP + 16alpha-Hydroxyprogesterone glucuronide = UDP-alpha-D-glucuronate + 16alpha-hydroxyprogesterone
Not balanced or not checked.
Compounds:
- UDP (MNXM1102128; chebi:58223), C9H11N2O12P2, charge -3, SMILES O=C1C=CN([C@@H]2O[C@H](COP(=O)([O-])OP(=O)([O-])[O-])[C@@H](O)[C@H]2O)C(=O)N1
- 16alpha-Hydroxyprogesterone glucuronide (MNXM165541; sabiorkM:26471)
- UDP-alpha-D-glucuronate (MNXM1104890; chebi:58052), C15H19N2O18P2, charge -3, SMILES O=C1C=CN([C@@H]2O[C@H](COP(=O)([O-])OP(=O)([O-])O[C@H]3O[C@H](C(=O)[O-])[C@@H](O)[C@H](O)[C@H]3O)[C@@H](O)[C@H]2O)C(=O)N1
- 16alpha-hydroxyprogesterone (MNXM734531; chebi:15826), C21H30O3, charge 0, SMILES CC(=O)[C@H]1[C@H](O)C[C@H]2[C@@H]3CCC4=CC(=O)CC[C@]4(C)[C@H]3CC[C@@]21C
EC numbers: 2.4.1.17 (glucuronosyltransferase)

The same reaction in each source database:
- SABIO-RK 11380: UDPglucuronate + 16alpha-Hydroxyprogesterone = UDP + 16alpha-Hydroxyprogesterone glucuronide
